MNXR198791: reaction in the MetaNetX namespace

Reaction: S-adenosyl-L-homocysteine (MNXM1102167) + roseoflavin (MNXM12900) + H(+) (MNXM1) = S-adenosyl-L-methionine (MNXM1363767) + 8-demethyl-8-(methylamino)riboflavin (MNXM1364349)
Mass and charge balanced.
Compounds:
- S-adenosyl-L-homocysteine (MNXM1102167; chebi:57856), C14H20N6O5S, charge 0, SMILES NC1=NC=NC2=C1N=CN2[C@@H]1O[C@H](CSCC[C@H]([NH3+])C(=O)[O-])[C@@H](O)[C@H]1O
- roseoflavin (MNXM12900; chebi:136521), C18H22N5O6, charge -1, SMILES CC1=CC2=C(C=C1N(C)C)N(C[C@H](O)[C@H](O)[C@H](O)CO)C1=NC(=O)[N-]C(=O)C1=N2
- H(+) (MNXM1; mnx:PROTON), H, charge 1, SMILES [H+]
- S-adenosyl-L-methionine (MNXM1363767; chebi:59789), C15H23N6O5S, charge 1, SMILES C[S+](CC[C@H]([NH3+])C(=O)[O-])C[C@H]1O[C@@H](N2C=NC3=C2N=CN=C3N)[C@H](O)[C@@H]1O
- 8-demethyl-8-(methylamino)riboflavin (MNXM1364349; chebi:136520), C17H20N5O6, charge -1, SMILES CNC1=CC2=C(C=C1C)N=C1C(=O)[N-]C(=O)N=C1N2C[C@H](O)[C@H](O)[C@H](O)CO

The same reaction in each source database:
- MetaCyc RXN-18504: S-adenosyl-L-methionine + 8-demethyl-8-(methylamino)riboflavin => S-adenosyl-L-homocysteine + roseoflavin + H+
- Rhea 53420: 8-demethyl-8-(methylamino)riboflavin + S-adenosyl-L-methionine = roseoflavin + S-adenosyl-L-homocysteine + H(+)
